ELMO1 (engulfment and cell motility 1)
Signalling relations curated in SPIKE. Organism: Homo sapiens.

Interacts with: RAC1 (Y2H) [PMID 17145710]; DOCK1 (Y2H) [PMID 12134158, 17145710]; HCK (Y2H) [PMID 17145710]; RHOG (Y2H) [PMID 12879077, 17145710]